AKT/PKB Signaling: Navigating the Network
PMC5546324

Candidate Homo sapiens genes, from OCR of the figure and alias matching: TSC2, COIL, TBC1D7, RHEB
